Text mining of the figure suggests these Homo sapiens genes: TAM, STIM1, MMP9, CLDN7, RBM5, AGPAT1, GPER1

Caption: The nuclear receptor mediated pathway is activated by E2 and blocked by Tamoxifen (Tam) in most cell types. Activation of GPR30 is inhibited by G15 and initiated by E2, Tam or G1, leading to activation/secretion of MMP-9, which cleaves occludin in extracellular Domain D, resulting in a defective HCV receptor.
Paper: A New Signaling Pathway for HCV Inhibition by Estrogen: GPR30 Activation Leads to Cleavage of Occludin by MMP-9. Laura Ulitzky, et al. PLoS One. 2016;11(1):e0145212. PMC4701175, F7
Pathway figure: A New Signaling Pathway for HCV Inhibition by Estrogen: GPR30 Activation Leads to Cleavage of Occludin by MMP-9
